multiple organisms: enzymatic reactions outside pathways, EC 1.8

Source: MetaCyc

Reactions:
- H+ + bis-γ-glutamylcystine + NADPH => 2 γ-L-glutamyl-L-cysteine + NADP+ (EC 1.8.1.13; 1.6.4.9-RXN)
   enzyme: bis-γ-glutamylcystine reductase [Halobacterium sp. NRC-1], encoded by gcrA (Q9HSN0); cofactors: FAD
- a [DsbD protein] carrying a disulfide bond [out] + a reduced thioredoxin 1 => a [DsbD protein] with reduced L-cysteine residues [out] + an oxidized thioredoxin 1 (EC 1.8.4.16; RXN0-7311)
   enzyme: thiol-disulfide exchange [Escherichia coli], encoded by dsbD (b4136)
- a protein-L-methionine-(R)-S-oxide + a reduced thioredoxin => a [protein]-L-methionine + an oxidized thioredoxin + H2O (EC 1.8.4.12; 1.8.4.12-RXN)
   enzyme: protein-methionine-S-oxide reductase [Escherichia coli], encoded by msrB (b1778)
- a [protein disulfide isomerase] carrying a disulfide bond + a [DsbD protein] with reduced L-cysteine residues => a [protein disulfide isomerase] with reduced L-cysteine residues + a [DsbD protein] carrying a disulfide bond (EC 1.8.4.16; RXN-19949)
   enzyme: thiol-disulfide exchange [Escherichia coli], encoded by dsbD (b4136)
- a [disulfide-bond carrier protein] carrying a disulfide bond + a protein with reduced L-cysteine residues => a [disulfide-bond carrier protein] with reduced L-cysteine residues + a protein with a disulfide bond (EC 1.8.4.-; DISULFOXRED-RXN)
   enzyme: protein disulfide oxidoreductase [Escherichia coli], encoded by dnaJ (b0015)
- L-methionine-(S)-S-oxide + a reduced thioredoxin => L-methionine + an oxidized thioredoxin + H2O (EC 1.8.4.13; 1.8.4.13-RXN)
   enzyme: methionine sulfoxide reductase [Escherichia coli], encoded by msrA (b4219)
   enzyme: methionine-S-sulfoxide reductase [Escherichia coli], encoded by bisC (b3551); cofactors: bis(guanylyl molybdopterin) cofactor
- a protein-L-methionine-(S)-S-oxide + a reduced thioredoxin => a [protein]-L-methionine + an oxidized thioredoxin + H2O (EC 1.8.4.11; RXN-8668)
   enzyme: protein-methionine-S-oxide reductase [Escherichia coli], encoded by msrA (b4219)
- L-methionine-(R)-S-oxide + a reduced thioredoxin => L-methionine + an oxidized thioredoxin + H2O (EC 1.8.4.14; 1.8.4.14-RXN)
   enzyme: methionine-(R)-sulfoxide reductase [Escherichia coli], encoded by msrC (b1832)
   enzyme: methionine sulfoxide reductase [Escherichia coli], encoded by msrB (b1778)
- a [lipoyl-carrier protein]-N6-[(R)-dihydrolipoyl]-L-lysine + NAD+ => a [lipoyl-carrier protein]-N6-lipoyl-L-lysine + NADH + H+ (EC 1.8.1.4; 1.8.1.4-RXN)
   enzyme: dihydrolipoamide dehydrogenase [Advenella mimigardefordensis DPN7], encoded by lpdA (B3TZD6)
   enzyme: dihydrolipoamide dehydrogenase, gene not recorded
   enzyme: dihydrolipoamide dehydrogenase [Synechococcus elongatus], encoded by pdhD (Q31NZ1)
   enzyme: dihydrolipoyl dehydrogenase [Ascaris suum], encoded by DLD (Q9XLX6)
   enzyme: dihydrolipoyl dehydrogenase [Synechococcus elongatus], encoded by Synpcc7942_1198
   enzyme: Dihydrolipoyl dehydrogenase [Escherichia coli], encoded by lpd (b0116); located in inner membrane (sensu Gram-negative Bacteria), cytosol
- 2 reduced ferredoxin [iron-sulfur] cluster + an oxidized thioredoxin + 2 H+ => 2 oxidized ferredoxin [iron-sulfur] cluster + a reduced thioredoxin (EC 1.8.7.2; RXN-9944)
   enzyme: ferredoxin-thioredoxin reductase [Synechocystis sp. PCC 6803 substr. Kazusa], encoded by ftrV (ssr0330) + ftrC (sll0554); cofactors: a [4Fe-4S] iron-sulfur cluster
- a [disulfide-bond carrier protein] with reduced L-cysteine residues + an electron-transfer quinone => a [disulfide-bond carrier protein] carrying a disulfide bond + an electron-transfer quinol (EC 1.8.5.9; RXN-19950)
   enzyme: protein disulfide oxidoreductase [Mycobacterium tuberculosis], encoded by Rv2968c
   enzyme: protein disulfide oxidase (quinone) [Escherichia coli], encoded by dsbB (b1185)
- dimethyl disulfide + NADH + H+ => 2 methanethiol + NAD+ (EC 1.8.1.21; RXN-20086)
   enzyme: dissimilatory dimethyldisulfide reductase, gene not recorded
- 2 glutathione + S-sulfo-L-cysteine => glutathione disulfide + L-cysteine + sulfite + H+ (EC 1.8.4.2; RXN-19629)
   enzyme: protein-disulfide reductase (glutathione) [Escherichia coli], encoded by grxA
- an electron-transfer quinol + a protein-L-methionine-(R)-S-oxide [out] => an electron-transfer quinone + H2O [out] + a [protein]-L-methionine [out] (EC 1.8.5.M7; RXN-17663)
   enzyme: periplasmic protein-L-methionine-(R)-S-oxide reductase [Escherichia coli], encoded by msrQ (b1972) + msrP (b1971)
- dihydrolipoamide + NADP+ <=> lipoamide + NADPH + H+ (EC 1.8.1.-; RXN-18329)
   enzyme: lipoamide reductase [Rattus norvegicus], encoded by Txnrd1 (O89049)
- an electron-transfer quinol + a protein-L-methionine-(S)-S-oxide [out] => an electron-transfer quinone + H2O [out] + a [protein]-L-methionine [out] (EC 1.8.5.M7; RXN-17652)
   enzyme: periplasmic protein-L-methionine-(S)-S-oxide reductase [Escherichia coli], encoded by msrQ (b1972) + msrP (b1971)
- 6-(glutathion-S-yl)-2-methylhydroquinone + glutathione => toluquinol + glutathione disulfide (EC 1.8.5.7; RXN0-7010)
   enzyme: S-glutathionyl-hydroquinone reductase [Escherichia coli], encoded by yqjG (b3102); located in cytosol
- dihydrolipoate + NAD+ <=> (R)-lipoate + NADH + H+ (EC 1.8.1.-; RXN-18330)
   enzyme: (R)-lipoate reductase [Homo sapiens], encoded by DLD (P09622); located in mitochondrial lumen
- oxygen + 2 R'C(R)SH => R'C(R)S-S(R)CR' + hydrogen peroxide (EC 1.8.3.2; THIOL-OXIDASE-RXN)
   enzyme: thiol oxidase [Homo sapiens], encoded by ERO1A (UNQ434/PRO865); located in flagellum, endoplasmic reticulum membrane, endoplasmic reticulum
   enzyme: thiol oxidase [Saccharomyces cerevisiae], encoded by ERO1 (YML130C); cofactors: FAD
   enzyme: thiol oxidase [Homo sapiens], encoded by ERO1B (Q86YB8); located in endoplasmic reticulum membrane, endoplasmic reticulum
- d-biotin d-sulfoxide + a reduced thioredoxin => biotin + an oxidized thioredoxin + H2O (EC 1.8.4.-; RXN0-6277)
   enzyme: biotin sulfoxide reductase [Escherichia coli], encoded by bisC (b3551); cofactors: bis(guanylyl molybdopterin) cofactor; inhibited by Mn2+, sodium arsenite, EDTA, iodoacetate, atabrine, copper sulfate
   enzyme: biotin sulfoxide reductase [Cereibacter sphaeroides], encoded by P54934; cofactors: bis(guanylyl molybdopterin) cofactor; inhibited by NADPH (competitive), d-biotin d-sulfoxide (competitive), hydrogen cyanide, diethylpyrocarbonate
- dihydrolipoamide + NAD+ <=> lipoamide + NADH + H+ (EC 1.8.1.-; RXN-18331)
   enzyme: lipoamide reductase [Homo sapiens], encoded by DLD (P09622); located in mitochondrial lumen
- trypanothione + NADP+ <=> trypanothione disulfide + NADPH + H+ (EC 1.8.1.12; 1.8.1.12-RXN)
   enzyme: trypanothione reductase [Crithidia fasciculata], encoded by TPR (P39040); cofactors: FAD
- a [sulfatase]-L-cysteine + oxygen + 2 thiol => a [sulfatase]-3-oxo-L-alanine + hydrogen sulfide + H2O + a disulfide (EC 1.8.3.7; RXN-16226)
   enzyme: L-cystein oxidase (3-oxo-L-alanine-forming) [Homo sapiens], encoded by SUMF1 (PSEC0152); activated by Ca2+; located in endoplasmic reticulum lumen
- hydrogen sulfide + sulfite + an electron-transfer quinone + H+ <=> thiosulfate + an electron-transfer quinol (EC 1.8.5.8, 1.8.5.5; RXN-18002)
   enzyme: sulfide-sulfite quinone oxidoreductase [Homo sapiens], encoded by SQRDL (CGI-44); cofactors: FAD; located in mitochondrion
- dihydrolipoate + NADP+ <=> (R)-lipoate + NADPH + H+ (EC 1.8.1.-; RXN-18328)
   enzyme: lipoate reductase [Rattus norvegicus], encoded by Txnrd1 (O89049)
   enzyme: lipoate reductase [Homo sapiens], encoded by GSR (P00390)
- a [DsrC]-S-sulfanyl-L-cysteine + 3 H2O + 4 oxidized unknown electron carrier => sulfite + a [DsrC protein] with an intramolecular disulfide bond + 4 reduced unknown electron carrier (EC 1.8.99.1; RXN-11944)
   enzyme: dissimilatory sulfite reductase [Allochromatium vinosum], encoded by dsrA (Alvin_1251) + dsrB (O33999); cofactors: a [4Fe-4S] iron-sulfur cluster, siroamide
